A drug group

[Class]
Neuropsychiatric agent

The drug group described above: Non-benzodiazepine sedative-hypnotics
KEGG drug group DG01836

[Members]
D01372  Zopiclone (JP19/INN)  <JP>
Zolpidem
D08690  Zolpidem (INN)
D00706  Zolpidem tartrate (JP19/USP)  <JP/US>
D00530  Zaleplon (JAN/USP/INN)  <US>
D02624  Eszopiclone (JAN/USP/INN)  <JP/US>
D02616  Pagoclone (USAN/INN)
D05378  Pazinaclone (USAN/INN)
D02833  Alpidem (USAN/INN)
D02640  Indiplon (USAN/INN)
D05975  Suproclone (USAN/INN)
D08840  Adipiplon (USAN)
